Caption: The overview of most impacted biotin metabolism and its associated metabolic pathways. The metabolite linked with biotin metabolism was highlighted in red color
Paper: Untargeted metabolomics uncovers prime pathways linked to antibacterial action of citral against bacterial vaginosis-causing Gardnerella vaginalis: An in vitro and in vivo study. Ravi Jothi, et al. Heliyon. 2024 Mar 30;10(6). PMC10966606, F11
Pathway figure: Overview of most impacted biotin metabolism and its associated metabolic pathways
